Organism: Homo sapiens

Regulation collected from pathway and interaction resources:
Signalling regulators without a cited paper, each activates [this gene product]: IL2, TWIST1 [Wang]
Signalling regulators without a cited paper, each inhibits [this gene product]: KRT19, SCGB1A1 [Wang]
ETV4 (ETS translocation variant 4) induces transcription of [this gene product] [ExTRI, NTNU.Curated; PMID 15350549]
FOSB+JUN complex induces transcription of [this gene product] [ExTRI, NTNU.Curated; PMID 2365694]
FOSB+JUNB complex induces transcription of [this gene product] [ExTRI, NTNU.Curated; PMID 2365694]
FOSB+JUND complex induces transcription of [this gene product] [ExTRI, NTNU.Curated; PMID 2365694]
FOSL1+JUN complex induces transcription of [this gene product] [ExTRI, NTNU.Curated; PMID 2365694]
FOSL1+JUNB complex induces transcription of [this gene product] [ExTRI, NTNU.Curated; PMID 2365694]
FOSL1+JUND complex induces transcription of [this gene product] [ExTRI, NTNU.Curated; PMID 2365694]
FOSL2+JUN complex induces transcription of [this gene product] [ExTRI, NTNU.Curated; PMID 2365694]
FOSL2+JUNB complex induces transcription of [this gene product] [ExTRI, NTNU.Curated; PMID 2365694]
FOSL2+JUND complex induces transcription of [this gene product] [ExTRI, NTNU.Curated; PMID 2365694]
FOS+JUN complex induces transcription of [this gene product] [ExTRI, NTNU.Curated; PMID 2365694]
FOS+JUNB complex induces transcription of [this gene product] [ExTRI, NTNU.Curated; PMID 2365694]
FOS+JUND complex induces transcription of [this gene product] [ExTRI, NTNU.Curated; PMID 2365694]
JUN complex induces transcription of [this gene product] [ExTRI, NTNU.Curated; PMID 2365694]
JUN (Transcription factor Jun) induces transcription of [this gene product] [NTNU.Curated; PMID 2365694]
JUNB complex induces transcription of [this gene product] [ExTRI, NTNU.Curated; PMID 2365694]
JUNB+JUND complex induces transcription of [this gene product] [ExTRI, NTNU.Curated; PMID 2365694]
JUND complex induces transcription of [this gene product] [ExTRI, NTNU.Curated; PMID 2365694]
JUN+JUNB complex induces transcription of [this gene product] [ExTRI, NTNU.Curated; PMID 2365694]
JUN+JUND complex induces transcription of [this gene product] [ExTRI, NTNU.Curated; PMID 2365694]
NR3C1 (Glucocorticoid receptor) induces transcription of [this gene product] [ExTRI, NTNU.Curated; PMID 9458711]
Binding partners, no direction known: CTSK [HPRD, SPIKE; PMID 9548757, 16189514]; CTSL [BioGRID, HINT, HPRD, SPIKE; PMID 9548757, 12949073, 16189514]; CTSS [HPRD, SPIKE; PMID 9548757, 16189514]

Intercellular roles and location: ecm, extracellular, intracellular, transmembrane
NetPath pathways: Epidermal growth factor receptor (EGFR)

Target: SERPINB3
Identifier: P29508
Protein name: Serpin B3